Pathway figure: Direct and indirect mechanisms of action of metformin in cancer cells
Paper: Metformin: Focus on Melanoma. Emilie Jaune, et al. Front Endocrinol (Lausanne). 2018;9:472. PMC6110909, F1
Text mining of the figure suggests these Homo sapiens genes: SLC22A1, TSC2, TSC1, RHEB, MTOR

Caption: Direct and indirect mechanisms of action of metformin in cancer cells. Metformin induces antitumorigenic effects by both indirect and direct mechanisms. In the blood circulation, metformin decreases glucose levels and therefore insulin levels; insulin can act as a growth factor in tumor cells. For direct effects, metformin acts by AMPK-dependent and independent effects. Generally, metformin induces inhibition of the mTORC1 pathway, which involves an essential protein complex in cellular processes, including protein synthesis and cell proliferation; this complex also promotes tumor cell resistance to therapies. Furthermore, metformin induces cell cycle arrest by p53 activation.
